RHOT2: innate immunity interactions
Curated in InnateDB. Organism: Homo sapiens.

- RNF2 interacts with RHOT2 (physical association). coimmunoprecipitation, epithelial cell, prostate gland, PMID 24457600; affinity chromatography technology, PMID 24457600